TGFB1I1 (transforming growth factor beta 1 induced transcript 1)
Signalling relations curated in SPIKE. Organism: Homo sapiens.

Interacts with: PTK2 (IP) [PMID 9756887, 16713569]; UBQLN4 (IP) [PMID 16713569]; PXN (IP) [PMID 16713569]; SLC6A3 (IP) [PMID 16713569]; TGFBR2 (IP) [PMID 16713569]; CRKL (IP) [PMID 16713569]; AR (IP) [PMID 8643607, 16713569]; FKBP1A (IP) [PMID 16713569]; HIPK3 (IP) [PMID 15231748, 16713569]; TRAF4 (IP) [PMID 16713569]; PTK2B (IP) [PMID 16713569]; NR3C1 (IP) [PMID 16713569]; GIT1 (IP) [PMID 16713569]; SDC4 (IP) [PMID 16713569]; VHL (Y2H) [PMID 17145710, 17353931]; HSPB1 (IP) [PMID 16713569]; PTPN12 (IP) [PMID 16713569]; SVIL (IP) [PMID 16713569]; CCNA1 (Y2H) [PMID 17145710, 17353931]